Organism: Homo sapiens

Regulation collected from pathway and interaction resources:
1. CEBPA (CCAAT/enhancer-binding protein alpha) induces transcription of [this gene product] [ExTRI, NTNU.Curated, PAZAR, RegNetwork, TRED, DoRothEA confidence A; PMID 8672242]
2. NFKB1 complex represses transcription of [this gene product] [ExTRI, SIGNOR; PMID 19291302]
3. NFKB1+NFKB2 complex represses transcription of [this gene product] [ExTRI, SIGNOR; PMID 19291302]
4. NFKB1+REL complex represses transcription of [this gene product] [ExTRI, SIGNOR; PMID 19291302]
5. NFKB1+RELA complex represses transcription of [this gene product] [ExTRI, SIGNOR; PMID 19291302]
6. NFKB1+RELB complex represses transcription of [this gene product] [ExTRI, SIGNOR; PMID 19291302]
7. NFKB2 complex represses transcription of [this gene product] [ExTRI, SIGNOR; PMID 19291302]
8. NFKB2+REL complex represses transcription of [this gene product] [ExTRI, SIGNOR; PMID 19291302]
9. NFKB2+RELA complex represses transcription of [this gene product] [ExTRI, SIGNOR; PMID 19291302]
10. NFKB2+RELB complex represses transcription of [this gene product] [ExTRI, SIGNOR; PMID 19291302]
11. REL complex represses transcription of [this gene product] [ExTRI, SIGNOR; PMID 19291302]
12. RELA complex represses transcription of [this gene product] [ExTRI, SIGNOR; PMID 19291302]
13. RELA (Transcription factor p65) represses transcription of [this gene product] [SIGNOR; PMID 19291302]
14. RELA+RELB complex represses transcription of [this gene product] [ExTRI, SIGNOR; PMID 19291302]
15. RELB complex represses transcription of [this gene product] [ExTRI, SIGNOR; PMID 19291302]
16. REL+RELA complex represses transcription of [this gene product] [ExTRI, SIGNOR; PMID 19291302]
17. REL+RELB complex represses transcription of [this gene product] [ExTRI, SIGNOR; PMID 19291302]
18. Small molecules without a cited paper, each acts on [this gene product]: 667490 [CancerDrugsDB]
19. Binding partners, no direction known: LITAF [HPRD, SPIKE; PMID 16169070]; SLC7A1 [HuRI, IntAct; PMID 32296183]; TMEM205 [HINT, HuRI, IntAct; PMID 33961781, 32296183]; TRIP13 [HPRD, IntAct, SPIKE; PMID 16189514, 19060904]; XRN2 [HPRD, SPIKE; PMID 15231747, 16189514]

Intercellular roles and location: intracellular, plasma membrane, receptor, transmembrane

Target: COMT
Identifier: P21964
Protein name: Catechol O-methyltransferase